Organism: Mycoplasmoides genitalium (strain ATCC 33530 / DSM 19775 / NCTC 10195 / G37) (Mycoplasma genitalium)

Sub-pathway: UMP from uracil
Step 1 of 1: Uracil phosphoribosyltransferase, gene upp (MG030), UniProt P47276, EC 2.4.2.9
  UMP + diphosphate = 5-phospho-alpha-D-ribose 1-diphosphate + uracil [RHEA:13017]
  Cofactors: Mg(2+)
  Regulation: Allosterically activated by GTP.
  Evidence for the pathway: by sequence model

Sub-pathway: UMP from uridine
Step 1 of 1: Uridine kinase, gene udk (MG382), UniProt P47622, EC 2.7.1.48
  uridine + ATP = UMP + ADP + H(+) [RHEA:16825]
  cytidine + ATP = CMP + ADP + H(+) [RHEA:24674]
  Location: Cytoplasm

Pathway: UMP biosynthesis via salvage pathway (pyrimidine metabolism) in Mycoplasmoides genitalium (strain ATCC 33530 / DSM 19775 / NCTC 10195 / G37) (Mycoplasma genitalium).
